Changes in gene expression and MAPK signaling pathways in Cgasg1Δ and Cghal9Δ strains
Transcription factors Asg1p and Hal9p regulate pH homeostasis in Candida glabrata. Jing Wu, et al. Front Microbiol. 2015;6:843. PMC4539521, F6

Changes in gene expression and MAPK signaling pathways in Cgasg1Δ and Cghal9Δ strains. Transcriptional profiling of genes involved in MAPK signaling pathways were compared, including the mating pheromone response, the cell wall integrity pathway, the spore wall assembly, the growth control pathway, and the HOG pathway. T1-T6 represent gene transcription levels of the wild-type, Cgasg1Δ and Cghal9Δ strains in YNB and YNB-pH 2.0 media, respectively.

Possible Homo sapiens genes, matched automatically to the figure's text: MID2, SLN, CDC42, FUS
